Organism: not recorded

Reactions catalysed
L-Dopachrome => 5,6-Dihydroxyindole-2-carboxylic acid

Enzyme or complex: L-dopachrome tautomerase (Tyrosinase-related protein 1, Tyrp1, UniProt D3ZH71)